PACSIN2 (Homo sapiens): relations recorded in PhosphoSitePlus

PACSIN2 has its phosphorylation controlled by PRKCA [PMID 21983960, 22617229, 23749302, 27251275, 31801866, 37296607].